Folic Acid (part 41 of 43)
Mus musculus, Comparative Toxicogenomics Database, MeSH D005492

- Folic Acid inhibits the reaction [1,2-Dimethylhydrazine results in increased expression of VAT1 mRNA] (PMID 22206623)
- [Methionine deficiency co-treated with Choline deficiency co-treated with Folic Acid deficiency] results in increased expression of VAT1 mRNA (PMID 20938992)
- [Methionine deficiency co-treated with Choline deficiency co-treated with Folic Acid deficiency] results in decreased methylation of VAV2 gene (PMID 20938992)
- [Methionine deficiency co-treated with Choline deficiency co-treated with Folic Acid deficiency] results in increased methylation of VAX1 gene (PMID 20938992)
- [Methionine deficiency co-treated with Choline deficiency co-treated with Folic Acid deficiency] results in decreased methylation of VAX2 gene (PMID 20938992)
- [Methionine deficiency co-treated with Choline deficiency co-treated with Folic Acid deficiency] results in increased expression of VCAM1 mRNA (PMID 20938992)
- [1,2-Dimethylhydrazine co-treated with Folic Acid] results in decreased expression of VCF1 mRNA (PMID 22206623)
- Folic Acid inhibits the reaction [1,2-Dimethylhydrazine results in increased expression of VCL mRNA] (PMID 22206623)
- Folic Acid inhibits the reaction [1,2-Dimethylhydrazine results in increased expression of VCP mRNA] (PMID 22206623)
- [1,2-Dimethylhydrazine co-treated with Folic Acid] results in decreased expression of VCPIP1 mRNA (PMID 22206623)
- [Methionine deficiency co-treated with Choline deficiency co-treated with Folic Acid deficiency] results in decreased methylation of VDAC1 gene (PMID 20938992)
- [1,2-Dimethylhydrazine co-treated with Folic Acid] results in decreased expression of VDAC3 mRNA (PMID 22206623)
- [1,2-Dimethylhydrazine co-treated with Folic Acid] results in decreased expression of VDR mRNA (PMID 22206623)
- Folic Acid inhibits the reaction [Dexamethasone results in decreased expression of VEGFA mRNA] (PMID 25912570)
- [Methionine deficiency co-treated with Choline deficiency co-treated with Folic Acid deficiency] results in increased methylation of and results in decreased expression of VEGFA (PMID 20938992)
- [Methionine deficiency co-treated with Choline deficiency co-treated with Folic Acid deficiency] results in increased methylation of VEGFA gene (PMID 20938992)
- [1,2-Dimethylhydrazine co-treated with Folic Acid] results in decreased expression of VEGFB mRNA (PMID 22206623)
- [1,2-Dimethylhydrazine co-treated with Folic Acid] results in decreased expression of VEGFC mRNA (PMID 22206623)
- [Methionine deficiency co-treated with Choline deficiency co-treated with Folic Acid deficiency] results in decreased methylation of VEZF1 gene (PMID 20938992)
- [Methionine deficiency co-treated with Choline deficiency co-treated with Folic Acid deficiency] results in decreased methylation of VGF gene (PMID 20938992)
- Decitabine inhibits the reaction [Folic Acid results in increased expression of VHL mRNA] (PMID 39617304)
- trichostatin A promotes the reaction [Folic Acid results in increased expression of VHL mRNA] (PMID 39617304)
- [1,2-Dimethylhydrazine co-treated with Folic Acid] results in decreased expression of VIL1 mRNA (PMID 22206623)
- [Methionine deficiency co-treated with Choline deficiency co-treated with Folic Acid deficiency] results in increased expression of VIL1 mRNA (PMID 20938992)
- [Methionine deficiency co-treated with Choline deficiency co-treated with Folic Acid deficiency] results in increased expression of VILL mRNA (PMID 20938992)
- Decitabine inhibits the reaction [Folic Acid results in increased expression of VIM mRNA] (PMID 39617304)
- Decitabine inhibits the reaction [Folic Acid results in increased expression of VIM protein] (PMID 39617304)
- Gefitinib inhibits the reaction [Folic Acid results in increased expression of VIM protein] (PMID 23255615)
- [Methionine deficiency co-treated with Choline deficiency co-treated with Folic Acid deficiency] results in increased expression of VIM mRNA (PMID 20938992)
- trichostatin A inhibits the reaction [Folic Acid results in increased expression of VIM mRNA] (PMID 39617304)
- trichostatin A inhibits the reaction [Folic Acid results in increased expression of VIM protein] (PMID 39617304)
- [1,2-Dimethylhydrazine co-treated with Folic Acid] results in decreased expression of VIPAS39 mRNA (PMID 22206623)
- [1,2-Dimethylhydrazine co-treated with Folic Acid] results in increased expression of VIPR1 mRNA (PMID 22206623)
- [1,2-Dimethylhydrazine co-treated with Folic Acid] results in decreased expression of VKORC1 mRNA (PMID 22206623)
- [Methionine deficiency co-treated with Choline deficiency co-treated with Folic Acid deficiency] results in decreased methylation of VKORC1 gene (PMID 20938992)
- [Choline deficiency co-treated with Folic Acid deficiency co-treated with Methionine deficiency] results in increased expression of VLDLR mRNA (PMID 29127188)
- [Methionine deficiency co-treated with Choline deficiency co-treated with Folic Acid deficiency] results in increased expression of VLDLR mRNA (PMID 20938992)
- [1,2-Dimethylhydrazine co-treated with Folic Acid] results in decreased expression of VMAC mRNA (PMID 22206623)
- Folic Acid inhibits the reaction [1,2-Dimethylhydrazine results in decreased expression of VMN1R206 mRNA] (PMID 22206623)
- [Methionine deficiency co-treated with Choline deficiency co-treated with Folic Acid deficiency] results in increased expression of VMN2R1 mRNA (PMID 20938992)
- Folic Acid inhibits the reaction [1,2-Dimethylhydrazine results in decreased expression of VMN2R61 mRNA] (PMID 22206623)
- [Doxorubicin co-treated with Folic Acid] results in increased expression of VMN2R94 mRNA (PMID 28608983)
- [Methionine deficiency co-treated with Choline deficiency co-treated with Folic Acid deficiency] results in decreased methylation of VMP1 gene (PMID 20938992)
- [Methionine co-treated with Choline co-treated with Folic Acid co-treated with Betaine co-treated with Vitamin B 12 co-treated with Zinc] results in decreased expression of VNN1 mRNA (PMID 33549593)
- [1,2-Dimethylhydrazine co-treated with Folic Acid] results in decreased expression of VOPP1 mRNA (PMID 22206623)
- [Methionine deficiency co-treated with Choline deficiency co-treated with Folic Acid deficiency] results in decreased methylation of VPS13A gene (PMID 20938992)
- [Methionine deficiency co-treated with Choline deficiency co-treated with Folic Acid deficiency] results in decreased methylation of VPS24 gene (PMID 20938992)
- [1,2-Dimethylhydrazine co-treated with Folic Acid] results in decreased expression of VPS25 mRNA (PMID 22206623)
- [Methionine deficiency co-treated with Choline deficiency co-treated with Folic Acid deficiency] results in decreased methylation of VPS26A gene (PMID 20938992)
- [1,2-Dimethylhydrazine co-treated with Folic Acid] results in decreased expression of VPS26C mRNA (PMID 22206623)
- [1,2-Dimethylhydrazine co-treated with Folic Acid] results in decreased expression of VPS29 mRNA (PMID 22206623)
- [Methionine deficiency co-treated with Choline deficiency co-treated with Folic Acid deficiency] results in decreased methylation of VPS29 gene (PMID 20938992)
- [1,2-Dimethylhydrazine co-treated with Folic Acid] results in decreased expression of VPS33A mRNA (PMID 22206623)
- [Methionine deficiency co-treated with Choline deficiency co-treated with Folic Acid deficiency] results in increased methylation of VPS33A gene (PMID 20938992)
- [1,2-Dimethylhydrazine co-treated with Folic Acid] results in decreased expression of VPS35 mRNA (PMID 22206623)
- [1,2-Dimethylhydrazine co-treated with Folic Acid] results in increased expression of VPS35L mRNA (PMID 22206623)
- [1,2-Dimethylhydrazine co-treated with Folic Acid] results in decreased expression of VPS36 mRNA (PMID 22206623)
- [1,2-Dimethylhydrazine co-treated with Folic Acid] results in decreased expression of VPS37B mRNA (PMID 22206623)
- [1,2-Dimethylhydrazine co-treated with Folic Acid] results in increased expression of VPS37D mRNA (PMID 22206623)
- [Methionine deficiency co-treated with Choline deficiency co-treated with Folic Acid deficiency] results in increased expression of VPS37D mRNA (PMID 20938992)
- [1,2-Dimethylhydrazine co-treated with Folic Acid] results in decreased expression of VPS41 mRNA (PMID 22206623)
- Folic Acid inhibits the reaction [1,2-Dimethylhydrazine results in increased expression of VPS45 mRNA] (PMID 22206623)
- [Methionine deficiency co-treated with Choline deficiency co-treated with Folic Acid deficiency] results in increased methylation of VPS45 gene (PMID 20938992)
- [1,2-Dimethylhydrazine co-treated with Folic Acid] results in decreased expression of VPS4B mRNA (PMID 22206623)
- [1,2-Dimethylhydrazine co-treated with Folic Acid] results in decreased expression of VPS50 mRNA (PMID 22206623)
- [Methionine deficiency co-treated with Choline deficiency co-treated with Folic Acid deficiency] results in decreased methylation of VPS53 gene (PMID 20938992)
- [1,2-Dimethylhydrazine co-treated with Folic Acid] results in decreased expression of VPS54 mRNA (PMID 22206623)
- [Methionine deficiency co-treated with Choline deficiency co-treated with Folic Acid deficiency] results in decreased methylation of VPS8 gene (PMID 20938992)
- [1,2-Dimethylhydrazine co-treated with Folic Acid] results in increased expression of VRK2 mRNA (PMID 22206623)
- [1,2-Dimethylhydrazine co-treated with Folic Acid] results in decreased expression of VRK3 mRNA (PMID 22206623)
- [1,2-Dimethylhydrazine co-treated with Folic Acid] results in decreased expression of VTI1B mRNA (PMID 22206623)
- [Methionine deficiency co-treated with Choline deficiency co-treated with Folic Acid deficiency] results in increased methylation of VTI1B gene (PMID 20938992)
- [Methionine deficiency co-treated with Choline deficiency co-treated with Folic Acid deficiency] results in increased methylation of and results in decreased expression of VWA1 (PMID 20938992)
- [Methionine deficiency co-treated with Choline deficiency co-treated with Folic Acid deficiency] results in increased methylation of VWA1 gene (PMID 20938992)
- [1,2-Dimethylhydrazine co-treated with Folic Acid] results in decreased expression of VWA5A mRNA (PMID 22206623)
- [1,2-Dimethylhydrazine co-treated with Folic Acid] results in decreased expression of VWA8 mRNA (PMID 22206623)
- [1,2-Dimethylhydrazine co-treated with Folic Acid] results in increased expression of WAPL mRNA (PMID 22206623)
- [1,2-Dimethylhydrazine co-treated with Folic Acid] results in increased expression of WAS mRNA (PMID 22206623)
- [Methionine deficiency co-treated with Choline deficiency co-treated with Folic Acid deficiency] results in increased expression of WAS mRNA (PMID 20938992)
- [1,2-Dimethylhydrazine co-treated with Folic Acid] results in increased expression of WASHC3 mRNA (PMID 22206623)
- [1,2-Dimethylhydrazine co-treated with Folic Acid] results in increased expression of WASHC5 mRNA (PMID 22206623)
- [1,2-Dimethylhydrazine co-treated with Folic Acid] results in decreased expression of WBP1 mRNA (PMID 22206623)
- [1,2-Dimethylhydrazine co-treated with Folic Acid] results in decreased expression of WBP2 mRNA (PMID 22206623)
- [1,2-Dimethylhydrazine co-treated with Folic Acid] results in decreased expression of WDFY1 mRNA (PMID 22206623)
- [Methionine deficiency co-treated with Choline deficiency co-treated with Folic Acid deficiency] results in increased expression of WDFY1 mRNA (PMID 20938992)
- [Methionine deficiency co-treated with Choline deficiency co-treated with Folic Acid deficiency] results in decreased methylation of WDFY2 gene (PMID 20938992)
- [Methionine deficiency co-treated with Choline deficiency co-treated with Folic Acid deficiency] results in increased expression of WDFY4 mRNA (PMID 20938992)
- [1,2-Dimethylhydrazine co-treated with Folic Acid] results in decreased expression of WDR1 mRNA (PMID 22206623)
- Folic Acid inhibits the reaction [1,2-Dimethylhydrazine results in increased expression of WDR13 mRNA] (PMID 22206623)
- [1,2-Dimethylhydrazine co-treated with Folic Acid] results in decreased expression of WDR24 mRNA (PMID 22206623)
- [Methionine deficiency co-treated with Choline deficiency co-treated with Folic Acid deficiency] results in decreased methylation of WDR26 gene (PMID 20938992)
- [1,2-Dimethylhydrazine co-treated with Folic Acid] results in decreased expression of WDR3 mRNA (PMID 22206623)
- [Methionine deficiency co-treated with Choline deficiency co-treated with Folic Acid deficiency] results in increased expression of WDR31 mRNA (PMID 20938992)
- [Methionine deficiency co-treated with Choline deficiency co-treated with Folic Acid deficiency] results in decreased methylation of WDR32 gene (PMID 20938992)
- Folic Acid inhibits the reaction [1,2-Dimethylhydrazine results in increased expression of WDR36 mRNA] (PMID 22206623)
- Folic Acid inhibits the reaction [1,2-Dimethylhydrazine results in increased expression of WDR43 mRNA] (PMID 22206623)
- [1,2-Dimethylhydrazine co-treated with Folic Acid] results in decreased expression of WDR45 mRNA (PMID 22206623)
- [Methionine deficiency co-treated with Choline deficiency co-treated with Folic Acid deficiency] results in decreased expression of WDR45B mRNA (PMID 20938992)
- [1,2-Dimethylhydrazine co-treated with Folic Acid] results in decreased expression of WDR46 mRNA (PMID 22206623)
- Folic Acid inhibits the reaction [1,2-Dimethylhydrazine results in decreased expression of WDR47 mRNA] (PMID 22206623)
- [1,2-Dimethylhydrazine co-treated with Folic Acid] results in decreased expression of WDR53 mRNA (PMID 22206623)
- [1,2-Dimethylhydrazine co-treated with Folic Acid] results in decreased expression of WDR55 mRNA (PMID 22206623)
- [Methionine deficiency co-treated with Choline deficiency co-treated with Folic Acid deficiency] results in increased expression of WDR5B mRNA (PMID 20938992)
- Folic Acid inhibits the reaction [1,2-Dimethylhydrazine results in increased expression of WDR6 mRNA] (PMID 22206623)
- Folic Acid inhibits the reaction [1,2-Dimethylhydrazine results in increased expression of WDR62 mRNA] (PMID 22206623)
- [Methionine deficiency co-treated with Choline deficiency co-treated with Folic Acid deficiency] results in increased expression of WDR72 mRNA (PMID 20938992)
- [1,2-Dimethylhydrazine co-treated with Folic Acid] results in decreased expression of WDR73 mRNA (PMID 22206623)
- Folic Acid inhibits the reaction [1,2-Dimethylhydrazine results in increased expression of WDR75 mRNA] (PMID 22206623)
- [Methionine deficiency co-treated with Choline deficiency co-treated with Folic Acid deficiency] results in increased methylation of WDR86 gene (PMID 20938992)
- [Methionine deficiency co-treated with Choline deficiency co-treated with Folic Acid deficiency] results in increased expression of WFDC15B mRNA (PMID 20938992)
- [Methionine deficiency co-treated with Choline deficiency co-treated with Folic Acid deficiency] results in increased expression of WFDC18 mRNA (PMID 20938992)
- [Methionine deficiency co-treated with Choline deficiency co-treated with Folic Acid deficiency] results in increased expression of WFIKKN1 mRNA (PMID 20938992)
- [1,2-Dimethylhydrazine co-treated with Folic Acid] results in decreased expression of WFS1 mRNA (PMID 22206623)
- [Methionine deficiency co-treated with Choline deficiency co-treated with Folic Acid deficiency] results in decreased methylation of WHAMM gene (PMID 20938992)
- [Methionine deficiency co-treated with Choline deficiency co-treated with Folic Acid deficiency] results in decreased methylation of WHRN gene (PMID 20938992)
- Folic Acid inhibits the reaction [1,2-Dimethylhydrazine results in increased expression of WIPF1 mRNA] (PMID 22206623)
- [Methionine deficiency co-treated with Choline deficiency co-treated with Folic Acid deficiency] results in increased expression of WIPF1 mRNA (PMID 20938992)
- [1,2-Dimethylhydrazine co-treated with Folic Acid] results in decreased expression of WIPF2 mRNA (PMID 22206623)
- [Methionine deficiency co-treated with Choline deficiency co-treated with Folic Acid deficiency] results in decreased methylation of WIPI1 gene (PMID 20938992)
- [Methionine deficiency co-treated with Choline deficiency co-treated with Folic Acid deficiency] results in increased methylation of and results in decreased expression of WIPI2 (PMID 20938992)
- [Methionine deficiency co-treated with Choline deficiency co-treated with Folic Acid deficiency] results in increased methylation of WIPI2 gene (PMID 20938992)
- [1,2-Dimethylhydrazine co-treated with Folic Acid] results in decreased expression of WLS mRNA (PMID 22206623)
- [Methionine deficiency co-treated with Choline deficiency co-treated with Folic Acid deficiency] results in increased expression of WLS mRNA (PMID 20938992)
- Folic Acid inhibits the reaction [1,2-Dimethylhydrazine results in decreased expression of WNK1 mRNA] (PMID 22206623)
- [Methionine deficiency co-treated with Choline deficiency co-treated with Folic Acid deficiency] results in increased methylation of WNK1 gene (PMID 20938992)
- [Methionine deficiency co-treated with Choline deficiency co-treated with Folic Acid deficiency] results in decreased methylation of WNK4 gene (PMID 20938992)
- [Folic Acid co-treated with sodium arsenite] results in increased methylation of WNT1 mRNA (PMID 22959928)
- [Folic Acid co-treated with sodium arsenite] results in increased methylation of WNT10A mRNA (PMID 22959928)
- [Methionine deficiency co-treated with Choline deficiency co-treated with Folic Acid deficiency] results in increased expression of WNT10A mRNA (PMID 20938992)
- [Folic Acid co-treated with sodium arsenite] results in increased methylation of WNT11 mRNA (PMID 22959928)
- [Folic Acid co-treated with sodium arsenite] results in decreased methylation of WNT2B mRNA (PMID 22959928)
- [Methionine deficiency co-treated with Choline deficiency co-treated with Folic Acid deficiency] results in increased methylation of WNT2B gene (PMID 20938992)
- [Folic Acid co-treated with sodium arsenite] results in decreased methylation of WNT3 mRNA (PMID 22959928)
- [Folic Acid co-treated with sodium arsenite] results in increased methylation of WNT3A mRNA (PMID 22959928)
- [Folic Acid co-treated with sodium arsenite] results in decreased methylation of WNT4 mRNA (PMID 22959928)
- [Methionine deficiency co-treated with Choline deficiency co-treated with Folic Acid deficiency] results in increased expression of WNT4 mRNA (PMID 20938992)
- [Folic Acid co-treated with sodium arsenite] results in increased methylation of WNT6 mRNA (PMID 22959928)
- [Folic Acid co-treated with sodium arsenite] results in increased methylation of WNT7A mRNA (PMID 22959928)
- [Folic Acid co-treated with sodium arsenite] results in increased methylation of WNT7B mRNA (PMID 22959928)
- [Methionine deficiency co-treated with Choline deficiency co-treated with Folic Acid deficiency] results in increased methylation of WNT7B gene (PMID 20938992)
- [Folic Acid co-treated with sodium arsenite] results in increased methylation of WNT9B mRNA (PMID 22959928)
- Folic Acid inhibits the reaction [1,2-Dimethylhydrazine results in decreased expression of WNT9B mRNA] (PMID 22206623)
- [1,2-Dimethylhydrazine co-treated with Folic Acid] results in decreased expression of WRNIP1 mRNA (PMID 22206623)
- [1,2-Dimethylhydrazine co-treated with Folic Acid] results in decreased expression of WSB1 mRNA (PMID 22206623)
- [Methionine deficiency co-treated with Choline deficiency co-treated with Folic Acid deficiency] results in decreased methylation of WSB1 gene (PMID 20938992)
- Folic Acid inhibits the reaction [1,2-Dimethylhydrazine results in increased expression of WSB2 mRNA] (PMID 22206623)
- [Methionine deficiency co-treated with Choline deficiency co-treated with Folic Acid deficiency] results in decreased methylation of WSB2 gene (PMID 20938992)
- [1,2-Dimethylhydrazine co-treated with Folic Acid] results in increased expression of WSCD2 mRNA (PMID 22206623)
- [1,2-Dimethylhydrazine co-treated with Folic Acid] results in decreased expression of WTIP mRNA (PMID 22206623)
- [1,2-Dimethylhydrazine co-treated with Folic Acid] results in decreased expression of WWC2 mRNA (PMID 22206623)
- [Methionine deficiency co-treated with Choline deficiency co-treated with Folic Acid deficiency] results in decreased expression of WWOX mRNA (PMID 20938992)
- [Methionine deficiency co-treated with Choline deficiency co-treated with Folic Acid deficiency] results in decreased methylation of WWTR1 gene (PMID 20938992)
- [1,2-Dimethylhydrazine co-treated with Folic Acid] results in decreased expression of XAB2 mRNA (PMID 22206623)
- [1,2-Dimethylhydrazine co-treated with Folic Acid] results in decreased expression of XAF1 mRNA (PMID 22206623)
- [Methionine deficiency co-treated with Choline deficiency co-treated with Folic Acid deficiency] results in increased methylation of XBP1 gene (PMID 20938992)
- [Methionine deficiency co-treated with Choline deficiency co-treated with Folic Acid deficiency] results in increased methylation of XK gene (PMID 20938992)
- [Methionine deficiency co-treated with Choline deficiency co-treated with Folic Acid deficiency] results in increased methylation of XKR5 gene (PMID 20938992)
- [Methionine deficiency co-treated with Choline deficiency co-treated with Folic Acid deficiency] results in increased expression of XLKD1 mRNA (PMID 20938992)
- Folic Acid inhibits the reaction [1,2-Dimethylhydrazine results in increased expression of XPC mRNA] (PMID 22206623)
- Folic Acid inhibits the reaction [Benzo(a)pyrene results in decreased expression of XPC mRNA] (PMID 30020114)
- [1,2-Dimethylhydrazine co-treated with Folic Acid] results in increased expression of XPNPEP1 mRNA (PMID 22206623)
- [1,2-Dimethylhydrazine co-treated with Folic Acid] results in increased expression of XPO1 mRNA (PMID 22206623)
- [1,2-Dimethylhydrazine co-treated with Folic Acid] results in increased expression of XPO5 mRNA (PMID 22206623)
- [Methionine deficiency co-treated with Choline deficiency co-treated with Folic Acid deficiency] results in decreased methylation of XPO7 gene (PMID 20938992)
- [1,2-Dimethylhydrazine co-treated with Folic Acid] results in decreased expression of XRCC1 mRNA (PMID 22206623)
- Folic Acid inhibits the reaction [1,2-Dimethylhydrazine results in decreased expression of XRCC4 mRNA] (PMID 22206623)
- [1,2-Dimethylhydrazine co-treated with Folic Acid] results in decreased expression of XRCC5 mRNA (PMID 22206623)
- [1,2-Dimethylhydrazine co-treated with Folic Acid] results in increased expression of XRCC6 mRNA (PMID 22206623)
- Folic Acid inhibits the reaction [1,2-Dimethylhydrazine results in decreased expression of XRN1 mRNA] (PMID 22206623)
- [Methionine deficiency co-treated with Choline deficiency co-treated with Folic Acid deficiency] results in decreased methylation of XRN1 gene (PMID 20938992)
- [Methionine deficiency co-treated with Choline deficiency co-treated with Folic Acid deficiency] results in decreased methylation of XRN2 gene (PMID 20938992)
- [1,2-Dimethylhydrazine co-treated with Folic Acid] results in increased expression of XYLT2 mRNA (PMID 22206623)
- Folic Acid inhibits the reaction [1,2-Dimethylhydrazine results in increased expression of YAF2 mRNA] (PMID 22206623)
- [Methionine deficiency co-treated with Choline deficiency co-treated with Folic Acid deficiency] results in increased methylation of YAP1 gene (PMID 20938992)
- Folic Acid inhibits the reaction [1,2-Dimethylhydrazine results in decreased expression of YBEY mRNA] (PMID 22206623)
- [1,2-Dimethylhydrazine co-treated with Folic Acid] results in decreased expression of YBX1 mRNA (PMID 22206623)
- [1,2-Dimethylhydrazine co-treated with Folic Acid] results in decreased expression of YBX2 mRNA (PMID 22206623)
- [Methionine deficiency co-treated with Choline deficiency co-treated with Folic Acid deficiency] results in decreased methylation of YBX2 gene (PMID 20938992)
- [1,2-Dimethylhydrazine co-treated with Folic Acid] results in decreased expression of YDJC mRNA (PMID 22206623)
- [1,2-Dimethylhydrazine co-treated with Folic Acid] results in decreased expression of YEATS2 mRNA (PMID 22206623)
- [Methionine deficiency co-treated with Choline deficiency co-treated with Folic Acid deficiency] results in increased expression of YIF1A mRNA (PMID 20938992)
- [1,2-Dimethylhydrazine co-treated with Folic Acid] results in decreased expression of YIF1B mRNA (PMID 22206623)
- [1,2-Dimethylhydrazine co-treated with Folic Acid] results in decreased expression of YIPF1 mRNA (PMID 22206623)
- Folic Acid inhibits the reaction [1,2-Dimethylhydrazine results in increased expression of YIPF3 mRNA] (PMID 22206623)
- Folic Acid inhibits the reaction [1,2-Dimethylhydrazine results in decreased expression of YIPF4 mRNA] (PMID 22206623)
- [1,2-Dimethylhydrazine co-treated with Folic Acid] results in decreased expression of YIPF5 mRNA (PMID 22206623)
- [Methionine deficiency co-treated with Choline deficiency co-treated with Folic Acid deficiency] results in decreased methylation of YIPF5 gene (PMID 20938992)
- [1,2-Dimethylhydrazine co-treated with Folic Acid] results in increased expression of YKT6 mRNA (PMID 22206623)
- [Methionine deficiency co-treated with Choline deficiency co-treated with Folic Acid deficiency] results in increased methylation of YLPM1 gene (PMID 20938992)
- [Methionine deficiency co-treated with Choline deficiency co-treated with Folic Acid deficiency] results in increased expression of YPEL1 mRNA (PMID 20938992)
- [1,2-Dimethylhydrazine co-treated with Folic Acid] results in increased expression of YPEL3 mRNA (PMID 22206623)
- [Methionine deficiency co-treated with Choline deficiency co-treated with Folic Acid deficiency] results in increased expression of YPEL4 mRNA (PMID 20938992)
- [1,2-Dimethylhydrazine co-treated with Folic Acid] results in increased expression of YTHDF1 mRNA (PMID 22206623)
- [1,2-Dimethylhydrazine co-treated with Folic Acid] results in decreased expression of YTHDF3 mRNA (PMID 22206623)
- [1,2-Dimethylhydrazine co-treated with Folic Acid] results in decreased expression of YWHAB mRNA (PMID 22206623)
- Folic Acid inhibits the reaction [1,2-Dimethylhydrazine results in decreased expression of YWHAE mRNA] (PMID 22206623)
- [1,2-Dimethylhydrazine co-treated with Folic Acid] results in decreased expression of YWHAG mRNA (PMID 22206623)
- [1,2-Dimethylhydrazine co-treated with Folic Acid] results in decreased expression of YWHAH mRNA (PMID 22206623)
- [1,2-Dimethylhydrazine co-treated with Folic Acid] results in decreased expression of YWHAQ mRNA (PMID 22206623)
- [1,2-Dimethylhydrazine co-treated with Folic Acid] results in decreased expression of YWHAZ mRNA (PMID 22206623)
- [Methionine deficiency co-treated with Choline deficiency co-treated with Folic Acid deficiency] results in decreased methylation of YY1 gene (PMID 20938992)
- [1,2-Dimethylhydrazine co-treated with Folic Acid] results in decreased expression of ZBED4 mRNA (PMID 22206623)
- [Methionine deficiency co-treated with Choline deficiency co-treated with Folic Acid deficiency] results in decreased methylation of ZBTB14 gene (PMID 20938992)
- [Methionine deficiency co-treated with Choline deficiency co-treated with Folic Acid deficiency] results in increased methylation of ZBTB16 gene (PMID 20938992)
- [1,2-Dimethylhydrazine co-treated with Folic Acid] results in decreased expression of ZBTB18 mRNA (PMID 22206623)
- [Methionine deficiency co-treated with Choline deficiency co-treated with Folic Acid deficiency] results in decreased expression of ZBTB20 mRNA (PMID 20938992)
- [1,2-Dimethylhydrazine co-treated with Folic Acid] results in decreased expression of ZBTB22 mRNA (PMID 22206623)
- [Methionine deficiency co-treated with Choline deficiency co-treated with Folic Acid deficiency] results in decreased methylation of ZBTB26 gene (PMID 20938992)
- Folic Acid inhibits the reaction [1,2-Dimethylhydrazine results in decreased expression of ZBTB33 mRNA] (PMID 22206623)
- [Methionine deficiency co-treated with Choline deficiency co-treated with Folic Acid deficiency] results in decreased methylation of ZBTB34 gene (PMID 20938992)
- [1,2-Dimethylhydrazine co-treated with Folic Acid] results in decreased expression of ZBTB4 mRNA (PMID 22206623)
- [1,2-Dimethylhydrazine co-treated with Folic Acid] results in increased expression of ZBTB40 mRNA (PMID 22206623)
- [Methionine deficiency co-treated with Choline deficiency co-treated with Folic Acid deficiency] results in decreased expression of ZBTB40 mRNA (PMID 20938992)
- [1,2-Dimethylhydrazine co-treated with Folic Acid] results in decreased expression of ZBTB45 mRNA (PMID 22206623)
- [Methionine deficiency co-treated with Choline deficiency co-treated with Folic Acid deficiency] results in increased expression of ZBTB45 mRNA (PMID 20938992)
- [1,2-Dimethylhydrazine co-treated with Folic Acid] results in decreased expression of ZBTB7A mRNA (PMID 22206623)
- [1,2-Dimethylhydrazine co-treated with Folic Acid] results in decreased expression of ZBTB7B mRNA (PMID 22206623)
- [Methionine deficiency co-treated with Choline deficiency co-treated with Folic Acid deficiency] results in increased expression of ZBTB8B mRNA (PMID 20938992)
- [1,2-Dimethylhydrazine co-treated with Folic Acid] results in decreased expression of ZC2HC1A mRNA (PMID 22206623)
- [Methionine deficiency co-treated with Choline deficiency co-treated with Folic Acid deficiency] results in increased expression of ZC3H12A mRNA (PMID 20938992)
- [Methionine deficiency co-treated with Choline deficiency co-treated with Folic Acid deficiency] results in increased methylation of ZC3H12B gene (PMID 20938992)
- [1,2-Dimethylhydrazine co-treated with Folic Acid] results in decreased expression of ZC3H13 mRNA (PMID 22206623)
- [1,2-Dimethylhydrazine co-treated with Folic Acid] results in decreased expression of ZC3H14 mRNA (PMID 22206623)
